Relations of Homo sapiens C1R in Comparative Toxicogenomics Database, through Pathway Commons
This database curates links between chemicals and genes. Its gene-to-gene pairs are inferred by rule, often only because both genes are linked to the same chemical, so the cited papers may not show a direct effect.

C1R has its expression controlled by IL1B; INS [PMID 28628672]; TGFB1 [PMID 30165855].
C1R has its state changed by ABCG2 [PMID 23896426, 37660740]; AGL [PMID 24700805, 24802182]; AHR [PMID 8738555, 24802182]; CA1 [PMID 23720494, 23896426]; DEK [PMID 24802182, 28558019]; EGF [PMID 1502195, 23896426]; ESR1 [PMID 23896426, 24802182, 31520823, 31689473]; FAM66C [PMID 24802182, 34418280]; FGF21 [PMID 15902306, 24802182]; G3BP1 [PMID 24802182, 35945655]; GCLC [PMID 23896426]; HNF1B [PMID 24802182, 32623698]; HSPA1B [PMID 16513158, 23896426]; IFNA1 [PMID 16005709, 23896426]; IFNA13 [PMID 16005709, 23896426]; IFNG [PMID 19306086, 23896426]; IGF1 [PMID 24802182, 29330302]; IL1A [PMID 1502195, 9278552, 23896426]; IL1B [PMID 1502195, 23896426]; IL6 [PMID 16513158, 20471814, 21333594, 23896426]; INS [PMID 3511099, 7956951, 8725009, 8895337, 9589670, 11162573 and 20 more]; KCND2 [PMID 24802182, 34418280]; LEP [PMID 10965932, 23896426]; LPL [PMID 20628023, 24802182]; MCOLN1 [PMID 20864526, 23896426].
C1R has its state changed by MIR182 [PMID 22045813, 23896426]; MIR183 [PMID 22045813, 23896426]; MIR23B [PMID 24802182, 34418280]; MIR96 [PMID 22045813, 23896426]; MT1A [PMID 22995156, 23896426]; MT2A [PMID 20303360, 21328412, 23896426]; NAT2 [PMID 24802182]; NBDY [PMID 23720494, 23896426]; NGB [PMID 19154338, 23896426]; NR0B2 [PMID 22062806, 24802182]; NR1I2 [PMID 24204015, 24802182, 26616219]; NUPR1 [PMID 16822955, 24802182]; PKM [PMID 22574221, 24802182]; PON2 [PMID 16185677, 24802182]; PPARA [PMID 20404010, 24802182]; PPARG [PMID 24802182, 32623698]; PPCDC [PMID 23720494, 23896426]; PSEN1 [PMID 21239495, 23896426]; RBP4 [PMID 24802182, 31228551]; RETN [PMID 14671216, 24802182]; RNASEL [PMID 24651439, 24802182]; SGK2 [PMID 24204015, 24802182]; SLC11A2 [PMID 12388109, 19306086, 22562489, 23896426, 28904291]; SLC2A1 [PMID 21265952, 23615963, 24802182]; SLC30A1 [PMID 18615482, 23896426].
C1R has its state changed by SLC30A2 [PMID 17065149, 17126599, 17349999, 19494234, 19496757, 23896426]; SLC30A3 [PMID 17349999, 23896426]; SLC30A5 [PMID 17234632, 23896426]; SLC30A8 [PMID 16984975, 23896426]; SLC39A1 [PMID 11301334, 12888280, 14525987, 15322118, 17126599, 23896426 and 1 more]; SLC39A14 [PMID 23896426, 28904291]; SLC39A4 [PMID 12801924, 14709598, 15322118, 17126599, 17202136, 23896426]; SLC39A6 [PMID 12839489, 17126599, 18272141, 23896426]; SLC39A8 [PMID 18390834, 22345571, 23896426, 26102734, 34822840]; SLC47A1 [PMID 23896426, 27871888]; SLC47A2 [PMID 23896426, 27871888]; SLC5A1 [PMID 23927891, 24802182]; SLC8A1 [PMID 10329968, 23896426]; TNF [PMID 7532385, 7956951, 16513158, 19306086, 20943792, 22345571 and 2 more]; TRPM7 [PMID 23896426, 30770447, 32080757]; TRPV5 [PMID 23896426, 23968883]; TRPV6 [PMID 21146870, 23896426, 23968883]; YWHAZ [PMID 24802182, 35945655].
C1R is affected by 17beta-estradiol [PMID 19619570, 20823114, 30165855, 32145629]; 2,3,7,8-tetrachlorodibenzodioxine [PMID 16267337, 19619570, 20106945]; 3-isobutyl-1-methyl-7H-xanthine [PMID 28628672]; Arsenic Trioxide [PMID 20458559]; BKM120 [PMID 36139627]; Copper [PMID 24690739]; Dasatinib [PMID 20579391]; Glucose [PMID 24802182]; N(alpha)-methyl-L-tryptophan [PMID 31054353]; Zinc deficiency; acrolein [PMID 32699268]; aflatoxin B1 [PMID 27153756]; all-trans-retinoic acid [PMID 23830798]; alpha-pinene [PMID 32699268]; aripiprazole [PMID 31476115]; benzene [PMID 33064461]; benzo[a]pyrene [PMID 27901495]; bis(2-ethylhexyl) phthalate [PMID 31163220]; bisphenol A [PMID 28628672, 29275510, 31601247]; bisphenol F [PMID 28628672]; bucladesine [PMID 20823114]; cadmium atom [PMID 35301059]; cisplatin [PMID 27392435]; crocidolite asbestos [PMID 29553831]; cyclosporin A [PMID 20106945, 27989131].
C1R is affected by dexamethasone [PMID 28628672]; disulfiram [PMID 24690739]; doxorubicin [PMID 29803840]; indometacin [PMID 28628672]; isotretinoin [PMID 20436886]; lead(0) [PMID 28903495]; medroxyprogesterone acetate [PMID 20823114]; nickel atom [PMID 25583101]; nickel sulfate [PMID 22714537]; ozone [PMID 31476115, 32699268, 35430440]; propanal [PMID 26079696]; silicon dioxide [PMID 25895662]; sodium dodecyl sulfate [PMID 31734321]; sotorasib [PMID 36139627]; sulforaphane [PMID 31838189]; sunitinib [PMID 31533062]; tert-butyl hydroperoxide [PMID 15336504]; trametinib [PMID 36139627]; valproic acid [PMID 25979313, 28001369, 29154799]; volatile organic compound [PMID 32699268]; zoledronic acid [PMID 24714768].